POLR3G: innate immunity interactions
Curated in InnateDB. Organism: Homo sapiens.

Complex of 13 interactors (physical association). tandem affinity purification, kidney cell line, PMID 19631370
POLR3G interacts with POLR3F (physical association). anti bait coimmunoprecipitation, epithelial cell, cervical cancer cell line, PMID 19631370; anti bait coimmunoprecipitation, PMID 20154270